Kinetic measurements of one enzymatic reaction
Mus musculus: enzyme, Stat1 (P42225). Source: Control mechanism of JAK/STAT signal transduction pathway (PMID 12527385).
  forward direction; tissue liver; unimolecular rate constant 0.2 s^-1, concentration(PP) 5e-08 M, bimolecular rate constant 1e+06 M^-1 s^-1
  forward direction; tissue liver; concentration(PP) 6e-08 M, bimolecular rate constant 1e+06 M^-1 s^-1, unimolecular rate constant 0.2 s^-1

Reaction: STAT1_activated + Phosphatase <-> ((STAT1_activated)(PP)) (SABIO-RK)